Pathway figure: Primary metabolic pathways of R
Paper: Rhodosporidium toruloides - A potential red yeast chassis for lipids and beyond. Zhiqiang Wen, et al. FEMS Yeast Res. 2020 Aug;20(5):foaa038. PMC7334043, F2
Possible Homo sapiens genes, matched automatically to the figure's text: GPD2, GPD1, TPI1, LPA, ME1, PDA1, SQSTM1, PEX10, AOX1, ACO1, ACO2, MDH2, MDH1, IDH1, IDH2, IDI1

Caption: The primary metabolic pathways of R. toruloides. Key genes involved in glycolysis, pentose phosphate pathway, TCA cycle in mitochondria, biosynthesis and degradation of fatty acids, triacylglycerols and phospholipids, isoprenoid biosynthesis, glyoxylate cycle pathway, and the β-oxidation pathways in peroxisomes are highlighted in green. Abbreviations: GA-3-P, glyceraldehyde 3-phosphate; DHA, dihydroxyacetone; DHAP, dihydroxyacetone phosphate; G-3-P, glycerol-3-phosphate; LPA, lysophosphatidic acid; PA, phosphatidic acid; DAG, diacylglycerol; TAG, triacylglycerol; SE, steryl ester; FFA, free fatty acid; OAA, oxaloacetate; AHG, α-ketoglutarate; AcAcCoA, aceto-acetyl-CoA; HMG-CoA, hydroxymethylglutaryl-CoA; MVA, mevalonate; MVA5P, mevalonate-5-phosphate; MVA5PP, mevalonate-5-diphosphate; IPP, isopentenyl diphosphate; DMAPP, dimethylallyl diphosphate; GPP, geranyl diphosphate; FPP, farnesyl diphosphate; GGPP, geranylgeranyl diphosphate; AMP, adenosine monophosphate; IMP, inosine monophosphate.
